Reaction: CO2 (MNXM13) + 2 a reduced ferredoxin [iron-sulfur] cluster (MNXM169) + an acyl-CoA (MNXM729253) = 2 an oxidized ferredoxin [iron-sulfur] cluster (MNXM178) + CoA (MNXM727276) + a 2-oxo acid
Not balanced or not checked.

The same reaction in each source database:
- MetaCyc: a 2-oxo carboxylate + coenzyme A + 2 an oxidized ferredoxin [iron-sulfur] cluster => an acyl-CoA + CO2 + 2 a reduced ferredoxin [iron-sulfur] cluster + H+

Names: 2-oxoacid oxidoreductase (ferredoxin)
EC numbers: 1.2.7.11 (2-oxoacid oxidoreductase (ferredoxin))
Source identifiers: MetaCyc RXN-14474
MetaNetX MNXR150862
